One subsystem of Staphylococcus aureus N315 (BioModels MODEL2007150001), a genome-scale metabolic model of Staphylococcus aureus: 7 reactions and 5 genes.
The model assigns no subsystems; reactions are grouped by the KEGG pathway of their KEGG reaction, so a group may be only a fragment of its pathway.

reaction | equation | compartment | EC | gene rule | PMID
rxn04679 | 3-Hexaprenyl-4-hydroxybenzoate + Oxygen <=> 3-Hexaprenyl-4,5-dihydroxybenzoate | cytosol | - | - | -
rxn04680 | 3-Hexaprenyl-4-hydroxy-5-methoxybenzoate <=> 2-Hexaprenyl-6-methoxyphenol + CO2 | cytosol | - | - | -
L-Tyrosine:2-oxoglutarate aminotransferase | L-Tyrosine + 2-Oxoglutarate <=> 3-(4-Hydroxyphenyl)pyruvate + L-Glutamate | cytosol | 2.6.1.1, 2.6.1.5, 2.6.1.9, 2.6.1.57 | SA0679 or SA2469 | -
Chorismate hydroxymutase | Chorismate <=> Isochorismate | cytosol | 5.4.4.2 | SA0895 | -
O-Succinylbenzoate:CoA ligase (AMP-forming) | ATP + 2-Succinylbenzoate + CoA <=> AMP + Diphosphate + 2-Succinylbenzoyl-CoA | cytosol | 6.2.1.26 | SA1615 | -
rxn05024 | 2-Succinylbenzoyl-CoA <=> 1,4-Dihydroxy-2-naphthoyl-CoA + H2O | cytosol | 4.1.3.36 | SA0898 | -
rxn05023 | 1,4-Dihydroxy-2-naphthoyl-CoA + H2O <=> 1,4-Dihydroxy-2-naphthoate + CoA | cytosol | 3.1.2.28 | - | -

Subsystem: Ubiquinone and other terpenoid-quinone biosynthesis